Ortholog: pectin-derived oligosaccharide transport system permease protein
KEGG ortholog K25678
Symbol: yesQ

Functional classification
KEGG Orthology (KO) > Brite Hierarchies > Protein families: signaling and cellular processes > Transporters
Transporters > ABC transporters, prokaryotic type > Saccharide, polyol, and lipid transporters > Pectin-derived oligosaccharide transporter

Genes in model organisms
Bacillus subtilis subsp. subtilis 168: yesQ

Cross-references
COG: COG0395
TC: 3.A.1.1

References
Ferreira MJ et al. The MsmX ATPase plays a crucial role in pectin mobilization by Bacillus subtilis. PLoS One 12:e0189483 (2017) doi:10.1371/journal.pone.0189483
Sugiura H et al. Bacterial inducible expression of plant cell wall-binding protein YesO through conflict between Glycine max and saprophytic Bacillus subtilis. Sci Rep 10:18691 (2020) doi:10.1038/s41598-020-75359-0
